MNXR187289: protein N-terminal asparagine amidohydrolase

Reaction: N-terminal-asparagine (MNXM1091402) + H2O (WATER) = NH4(+) (MNXM729302) + L-alpha-aspartyl group (MNXM729807)
Not balanced or not checked.
EC numbers: 3.5.1.121 (protein N-terminal asparagine amidohydrolase)

The same reaction in each source database:
- ModelSEED rxn47146: H2O + N-terminal-asparagine = NH3 + Proteins-With-N-Terminal-Asp
